CADM3
Organism: Homo sapiens
Protein name: Cell adhesion molecule 3

Ligands in cell-cell communication lists:
NECTIN1 (Nectin-1): listed by CellChatDB (via LIANA), CellChatDB v2, CellPhoneDB v5, Cellinker (via LIANA), ConnectomeDB2025, NicheNet v1, NicheNet v2, connectomeDB2020; NECTIN signalling; cell-cell contact; Adhesion by Nectin; adhesion-adhesion; plasma membrane; secreted ligand; inferred from the human pair; predicted; PMID 23027581, 15741237
CADM1 (Cell adhesion molecule 1): listed by Baccin 2019 (via LIANA), Cellinker (via LIANA), ConnectomeDB2025, ICELLNET v2, NicheNet v1, NicheNet v2, connectomeDB2020; Cell adhesion; plasma membrane ligand; predicted; PMID 15741237, 30131958
CADM3 (Cell adhesion molecule 3): listed by CellChatDB v2, ConnectomeDB2025, NicheNet v1, NicheNet v2, connectomeDB2020; CADM signalling; cell-cell contact; KEGG: hsa04514; plasma membrane ligand; PMID 15741237, 30131958
CADM4 (Cell adhesion molecule 4): listed by CellPhoneDB (via LIANA), Cellinker (via LIANA), ConnectomeDB2025, NicheNet v2; PMID 30131958
NECTIN3 (Nectin-3): listed by Baccin 2019 (via LIANA), ConnectomeDB2025, NicheNet v2, connectomeDB2020; most lists have ligand and receptor the other way round; plasma membrane ligand; inferred from the human pair; PMID 15741237
CADM2 (Cell adhesion molecule 2): listed by ConnectomeDB2025, NicheNet v2; PMID 30131958
IMPG2 (Interphotoreceptor matrix proteoglycan 2): listed by Cellinker (via LIANA), NicheNet v2
CFAP54 (Cilia- and flagella-associated protein 54): listed by NicheNet v2
IL2RG (Cytokine receptor common subunit gamma): listed by Cellinker (via LIANA)
LRCH4 (Leucine-rich repeat and calponin homology domain-containing protein 4): listed by NicheNet v2
PRLR (Prolactin receptor): listed by Cellinker (via LIANA)